Pathway: IMP biosynthesis via de novo pathway
Organism: Salmonella heidelberg (strain SL476)

Class: Purine metabolism

Sub-pathway: 5-amino-1-(5-phospho-D-ribosyl)imidazole from N(2)-formyl-N(1)-(5-phospho-D-ribosyl)glycinamide
Step 2 of 2: Phosphoribosylformylglycinamidine cyclo-ligase, gene purM (SeHA_C2759), UniProt B4TD75, EC 6.3.3.1
  2-formamido-N(1)-(5-O-phospho-beta-D-ribosyl)acetamidine + ATP = 5-amino-1-(5-phospho-beta-D-ribosyl)imidazole + ADP + phosphate + H(+) [RHEA:23032]
  Location: Cytoplasm
  Evidence for the pathway: by sequence model

Sub-pathway: 5-amino-1-(5-phospho-D-ribosyl)imidazole-4-carboxamide from 5-amino-1-(5-phospho-D-ribosyl)imidazole-4-carboxylate
Step 1 of 2: Phosphoribosylaminoimidazole-succinocarboxamide synthase, gene purC (SeHA_C2746), UniProt B4TD62, EC 6.3.2.6
  5-amino-1-(5-phospho-D-ribosyl)imidazole-4-carboxylate + L-aspartate + ATP = (2S)-2-[5-amino-1-(5-phospho-beta-D-ribosyl)imidazole-4-carboxamido]succinate + ADP + phosphate + 2 H(+) [RHEA:22628]
  Evidence for the pathway: by sequence model

Sub-pathway: 5-formamido-1-(5-phospho-D-ribosyl)imidazole-4-carboxamide from 5-amino-1-(5-phospho-D-ribosyl)imidazole-4-carboxamide (10-formyl THF route)
Step 1 of 1: Bifunctional purine biosynthesis protein PurH, gene purH (SeHA_C4507), UniProt B4TDF3, EC 2.1.2.3, 3.5.4.10
  (6R)-10-formyltetrahydrofolate + 5-amino-1-(5-phospho-beta-D-ribosyl)imidazole-4-carboxamide = 5-formamido-1-(5-phospho-D-ribosyl)imidazole-4-carboxamide + (6S)-5,6,7,8-tetrahydrofolate [RHEA:22192]
  IMP + H2O = 5-formamido-1-(5-phospho-D-ribosyl)imidazole-4-carboxamide [RHEA:18445]
  Evidence for the pathway: by sequence model

Sub-pathway: IMP from 5-formamido-1-(5-phospho-D-ribosyl)imidazole-4-carboxamide
Step 1 of 1: Bifunctional purine biosynthesis protein PurH, gene purH (SeHA_C4507), UniProt B4TDF3, EC 2.1.2.3, 3.5.4.10
  (6R)-10-formyltetrahydrofolate + 5-amino-1-(5-phospho-beta-D-ribosyl)imidazole-4-carboxamide = 5-formamido-1-(5-phospho-D-ribosyl)imidazole-4-carboxamide + (6S)-5,6,7,8-tetrahydrofolate [RHEA:22192]
  IMP + H2O = 5-formamido-1-(5-phospho-D-ribosyl)imidazole-4-carboxamide [RHEA:18445]
  Evidence for the pathway: by sequence model
